Relations of Homo sapiens FNDC4 in Comparative Toxicogenomics Database, through Pathway Commons
Gene-to-gene relations here were derived automatically, often by joining two papers through a shared chemical. They need not mean that one gene acts on the other.

FNDC4 has its expression controlled by NOG [PMID 27188386]; TGFB1 [PMID 30165855].
FNDC4 is affected by 1-[(4-chlorophenyl)-phenylmethyl]-4-methylpiperazine [PMID 15342952]; 1-naphthyl isothiocyanate [PMID 17175557]; 17beta-estradiol [PMID 30165855]; CGP 52608 [PMID 28238834]; Resveratrol [PMID 23557933]; aflatoxin B1 [PMID 27153756]; amiodarone [PMID 17175557, 17567588]; amitriptyline [PMID 15342952, 17175557]; benzo[a]pyrene [PMID 20064835, 22316170, 27901495]; beta-naphthoflavone [PMID 17175557]; bisphenol A [PMID 30903817]; chlorpromazine [PMID 15342952, 17175557]; cisplatin [PMID 27392435]; clomipramine [PMID 17175557]; clozapine [PMID 15342952, 17175557]; cyclosporin A [PMID 20106945, 25562108]; diallyl trisulfide [PMID 34995734]; dorsomorphin [PMID 27188386]; doxorubicin [PMID 29803840]; erythromycin A [PMID 17175557]; flecainide [PMID 15342952, 17175557]; fluoxetine [PMID 15342952, 17175557, 17567588]; formaldehyde [PMID 27664576]; haloperidol [PMID 17175557]; imipramine [PMID 15342952, 17567588].
FNDC4 is affected by ketoconazole [PMID 15342952, 17175557, 17567588]; lead(0) [PMID 28903495]; mercury dibromide [PMID 26272509, 27188386]; niclosamide [PMID 36318118]; pentamidine [PMID 15342952]; perhexiline [PMID 15342952, 17175557]; sertraline [PMID 15342952, 17567588]; silicon dioxide [PMID 25351596, 25895662]; sotalol [PMID 17175557]; sunitinib [PMID 31533062]; tamoxifen [PMID 15342952, 17175557]; temozolomide [PMID 31758290]; tetracycline [PMID 17175557]; thimerosal [PMID 27188386]; thioridazine [PMID 15342952, 17175557]; valproic acid [PMID 25979313, 29154799]; zimeldine [PMID 15342952, 17175557].
FNDC4 is in a complex with RORA.